benthiocarb
Oreochromis mossambicus, Comparative Toxicogenomics Database, MeSH C037925

Benthiocarb results in decreased activity of protein:
- ACHE (PMID 2743920)

Interactions in context:
- Adenosine Diphosphate inhibits the reaction [benthiocarb results in decreased activity of ACHE protein] (PMID 2743920)
- Dexamethasone inhibits the reaction [benthiocarb results in decreased activity of ACHE protein] (PMID 2743920)
- Prednisolone inhibits the reaction [benthiocarb results in decreased activity of ACHE protein] (PMID 2743920)
- Testosterone inhibits the reaction [benthiocarb results in decreased activity of ACHE protein] (PMID 2743920)
